ML-SA1 compound
Mus musculus, Comparative Toxicogenomics Database, MeSH C000599935

Interactions in context:
- ML-SA1 compound inhibits the reaction [beta-N-methylamino-L-alanine results in increased expression of MAP1LC3A protein] (PMID 31341250)
- ML-SA1 compound binds to and results in increased activity of MCOLN1 protein (PMID 31341250)
- ML-SA1 compound inhibits the reaction [beta-N-methylamino-L-alanine results in increased expression of SQSTM1 protein] (PMID 31341250)

Effects on cell and tissue processes:
- ML-SA1 compound inhibits the reaction [apilimod results in decreased phagosome-lysosome fusion], in Femur, Tibia, Bone Marrow, Neutrophils (PMID 28779020)
